Navenone B
KEGG compound C17020

## Properties
  Formula: C16H16O
  Exact mass: 224.1201
  Mol weight: 224.2976

## Cross-references
  CAS: 62695-68-5
  PubChem: 96023501
  ChEBI: 80864
  NIKKAJI: J19.556A
